Non-Alcoholic Fatty Liver Disease: Insights from Sphingolipidomics
Non-Alcoholic Fatty Liver Disease: Insights from Sphingolipidomics. David J. Montefusco, et al. Biochem Biophys Res Commun. 2018 Oct 7;504(3):608-616. PMC6175671, F1

Enzymes correspond to serine palmitoyltransferase – 1, 3-ketosphinganine reductase – 2, dihydroceramide synthases – 3, dihydroceramide desaturases – 4, sphingomyelin synthases – 5, glucosylceramide synthase - 6, ceramide kinase – 7, lactosylceramide synthase – 8, sialyltransferase 1 – 9, sialidase – 10, galactosidase – 11, sphingomyelinases (C-type) – 12, ceramidases – 13, β-glucoceramidase – 14, ceramide-1-phosphate phosphatase (putative) – 15, sphingosine / sphinganine kinases – 16, sphingosine-1-phosphate phosphatase – 17, and sphingosine-1-phosphate lyase – 18.
